Automatic matches of the figure's words to Homo sapiens gene names (unchecked): COA1, UBXN11, CEACAM5, CEACAM3, PSG2, NDUFAB1, CPAT1, LBR

Caption: Metabolic pathways for bio-upcycling of hexadecanoic and lactic acids. Each metabolic pathway for bio-upcycling is indicated by the color of the respective substrate box. Single reactions are denoted with a solid line, while multiple reactions are represented with a dashed line. 1: acyl-CoA synthetase; 2: acyl-CoA dehydrogenase; 3: enoyl-CoA hydratase; 4: hydroxyacyl-CoA dehydrogenase; 5: ketoacyl-CoA thiolase; 6: alcohol-forming fatty acyl-CoA reductase; 7: aldehyde-forming fatty acyl-CoA reductase; 8: fatty aldehyde reductase; 9: wax ester synthase/acyl-CoA:diacylglycerol acyltransferase; 10: acetyl-CoA carboxylase; 11. malonyl-CoA transacylase; 12: β-ketoacyl ACP synthase; 13: β-ketoacyl ACP reductase; 14: β-hydroxyacyl-ACP dehydrase; 15: enoyl-ACP reductase; 16: 3-(3-hydroxyalkanoyloxy)alkanoate (HAA) synthase; 17: rhamnosyltransferase; 18: lactate dehydrogenase; 19: propionyl-CoA transferases; 20: PHA synthase; 21: β-ketothiolase; 22: acetoacetyl-CoA reductase; 23: acetate-CoA transferase.
Paper: Biotechnological Plastic Degradation and Valorization Using Systems Metabolic Engineering. Ga Hyun Lee, et al. Int J Mol Sci. 2023 Oct;24(20). PMC10607142, F3
Pathway figure: Metabolic pathways for bio-upcycling of hexadecanoic and lactic acids
